NKD2 (naked cuticle homolog 2 (Drosophila))
Signalling relations curated in SPIKE. Organism: Homo sapiens.

Member of: NKD (family)